2-anthramine
Fundulus heteroclitus, Comparative Toxicogenomics Database, MeSH C006593

Interactions in context:
- 2-anthramine inhibits the reaction [beta-Naphthoflavone results in increased activity of CYP1A protein] (PMID 15579409)
